Cadmium
Orchesella cincta, Comparative Toxicogenomics Database, MeSH D002104

Cadmium affects the expression of mRNA:
- CRQ, GLD, PTK2, RAB11FIP1, SSH (PMID 17368192)

Cadmium results in increased expression of mRNA:
- MT1E (PMID 18546737)
